bushen huoxue
Caenorhabditis elegans, Comparative Toxicogenomics Database, MeSH C527851

Interactions in context:
- [bushen huoxue co-treated with bisphenol A] results in increased expression of ABTS-4 mRNA (PMID 37332356)
- bushen huoxue inhibits the reaction [bisphenol A results in decreased expression of ACT-5 mRNA] (PMID 37332356)
- HSP-16.2 protein affects the reaction [bushen huoxue inhibits the reaction [bisphenol A results in decreased expression of ACT-5 mRNA]] (PMID 37332356)
- bushen huoxue inhibits the reaction [bisphenol A results in decreased expression of CLC-2 mRNA] (PMID 37332356)
- HSP-16.2 protein affects the reaction [bushen huoxue inhibits the reaction [bisphenol A results in decreased expression of CLC-2 mRNA]] (PMID 37332356)
- [bushen huoxue co-treated with bisphenol A] results in increased expression of DLG-1 mRNA (PMID 37332356)
- bushen huoxue inhibits the reaction [bisphenol A results in decreased expression of HSP-16.1 mRNA] (PMID 37332356)
- bushen huoxue inhibits the reaction [bisphenol A results in decreased expression of HSP-16.2 mRNA] (PMID 37332356)
- HSP-16.2 protein affects the reaction [[bushen huoxue co-treated with bisphenol A] results in increased expression of IFB-2 mRNA] (PMID 37332356)
- bushen huoxue inhibits the reaction [bisphenol A results in decreased expression of HSP-16.41 mRNA] (PMID 37332356)
- bushen huoxue inhibits the reaction [bisphenol A results in decreased expression of HSP-16.48 mRNA] (PMID 37332356)
- [bushen huoxue co-treated with bisphenol A] results in increased expression of IFB-2 mRNA (PMID 37332356)

Effects on cell and tissue processes:
- bushen huoxue inhibits the reaction [bisphenol A results in increased apoptotic process], in Gonads (PMID 37332356)
- bushen huoxue inhibits the reaction [bisphenol A affects cellular response to heat] (PMID 37332356)
- GLP-1 mutant form inhibits the reaction [bushen huoxue inhibits the reaction [bisphenol A affects cellular response to heat]] (PMID 37332356)
- HSF-1 mutant form inhibits the reaction [bushen huoxue inhibits the reaction [bisphenol A affects cellular response to heat]] (PMID 37332356)
- HSP-16.2 protein affects the reaction [bushen huoxue inhibits the reaction [bisphenol A affects cellular response to heat]] (PMID 37332356)
- bushen huoxue inhibits the reaction [[bisphenol A affects intestinal epithelial structure maintenance] which results in increased secretion of brilliant blue], in Intestines (PMID 37332356)
- bushen huoxue inhibits the reaction [bisphenol A affects meiotic cell cycle process involved in oocyte maturation], in Gonads, Oocytes (PMID 37332356)
- bushen huoxue inhibits the reaction [bisphenol A results in decreased multicellular organism reproduction] (PMID 37332356)
- HSP-16.2 protein affects the reaction [bushen huoxue inhibits the reaction [bisphenol A results in decreased multicellular organism reproduction]] (PMID 37332356)
- bushen huoxue inhibits the reaction [[bisphenol A affects reactive oxygen species metabolic process] which results in increased abundance of Reactive Oxygen Species], in Intestines (PMID 37332356)
- HSP-16.2 protein affects the reaction [bushen huoxue inhibits the reaction [[bisphenol A affects reactive oxygen species metabolic process] which results in increased abundance of Reactive Oxygen Species]], in Intestines (PMID 37332356)
